Pyridoxal 5'-phosphate salvage in Xanthomonas oryzae pv. oryzae (strain MAFF 311018)

Class: Cofactor metabolism

Sub-pathway: pyridoxal 5'-phosphate from pyridoxamine 5'-phosphate
Step 1 of 1: Pyridoxine/pyridoxamine 5'-phosphate oxidase, gene pdxH (XOO1145), UniProt Q2P6C7, EC 1.4.3.5
  pyridoxamine 5'-phosphate + O2 + H2O = pyridoxal 5'-phosphate + H2O2 + NH4(+) [RHEA:15817]
  pyridoxine 5'-phosphate + O2 = pyridoxal 5'-phosphate + H2O2 [RHEA:15149]
  Cofactors: FMN
  Function: Catalyzes the oxidation of either pyridoxine 5'-phosphate (PNP) or pyridoxamine 5'-phosphate (PMP) into pyridoxal 5'-phosphate (PLP).
  Evidence for the pathway: by sequence model

Sub-pathway: pyridoxal 5'-phosphate from pyridoxine 5'-phosphate
Step 1 of 1: Pyridoxine/pyridoxamine 5'-phosphate oxidase, gene pdxH (XOO1145), UniProt Q2P6C7, EC 1.4.3.5
  pyridoxamine 5'-phosphate + O2 + H2O = pyridoxal 5'-phosphate + H2O2 + NH4(+) [RHEA:15817]
  pyridoxine 5'-phosphate + O2 = pyridoxal 5'-phosphate + H2O2 [RHEA:15149]
  Cofactors: FMN
  Function: Catalyzes the oxidation of either pyridoxine 5'-phosphate (PNP) or pyridoxamine 5'-phosphate (PMP) into pyridoxal 5'-phosphate (PLP).
  Evidence for the pathway: by sequence model
